trans-zeatin-9-N-glucoside (cpd24523) in ModelSEED biochemistry

formula C16H23N5O6, charge 0, mass 381.0; SMILES C/C(=C\CNc1ncnc2c1ncn2[C@H]1O[C@H](CO)[C@@H](O)[C@H](O)[C@H]1O)CO; InChIKey VYRAJOITMBSQSE-GIHYWFGSSA-N

MetaCyc CPD-4613

Formed in:
- Zeatin + UDP-GLUCOSE <=> UDP + H+ + trans-zeatin-9-N-glucoside (rxn23978, EC 2.4.1.-)
- UDP-glucose + Zeatin <=> UDP + H+ + trans-zeatin-9-N-glucoside (rxn23979, EC 2.4.1.-)